Organism: Williopsis jadinii (Torula yeast) (Cyberlindnera jadinii)

Sub-pathway: 5-amino-1-(5-phospho-D-ribosyl)imidazole-4-carboxamide from 5-amino-1-(5-phospho-D-ribosyl)imidazole-4-carboxylate
Step 1 of 2: Phosphoribosylaminoimidazole-succinocarboxamide synthase, gene ADE1, UniProt P50124, EC 6.3.2.6
  5-amino-1-(5-phospho-D-ribosyl)imidazole-4-carboxylate + L-aspartate + ATP = (2S)-2-[5-amino-1-(5-phospho-beta-D-ribosyl)imidazole-4-carboxamido]succinate + ADP + phosphate + 2 H(+) [RHEA:22628]

Pathway: IMP biosynthesis via de novo pathway (purine metabolism) in Williopsis jadinii (Torula yeast) (Cyberlindnera jadinii).
